Role of oxidative stress in muscle wasting during cancer cachexia
Nutraceuticals and Exercise against Muscle Wasting during Cancer Cachexia. Giorgio Aquila, et al. Cells. 2020 Dec;9(12):2536. PMC7760926, F1

Role of oxidative stress in muscle wasting during cancer cachexia. The crosstalk between increased inflammation and oxidative stress, occurring during cancer cachexia (CC), can drive in muscles an imbalance between antioxidant and pro-oxidant systems, favoring the generation of different sources of reactive oxygen species (ROS). During CC, ROS can reduce protein synthesis, by inhibiting IGF1/PI3K/mTOR pathway, and increase protein degradation, by stimulating pro-atrophic pathways such as FoxO3, SMAD2/3, and NF-κB. The latter promotes the ubiquitin proteasome system activation (atrogin-1 and MuRF1) that, along with ROS-mediated nitric oxide (NO) accumulation and mitochondrial dysfunction, facilitates the hypercatabolism typical of CC. Despite the concomitant activation of detoxifying systems (ATF4, Nfe2l2, metallothioneins), OS seems not to be resolved in muscles during CC.

Text mining of the figure suggests these Homo sapiens genes: ATF4, IGF1, MTOR, JUNB
